Ubiquitination, SUMOylation, methylation and collagen-related diseases
Post-translational modifications of collagen and its related diseases in metabolic pathways. Linghong Guo, et al. Acta Pharm Sin B. 2025 Apr;15(4). PMC12138068, F4

Ubiquitination, SUMOylation, methylation and collagen-related diseases. (A) S-Adenosyl-l-methionine (SAMe) increases the polyubiquitination of collagen I, thereby inhibiting its synthesis. Cortisol promotes the ubiquitination of COL3A1. This process can be blocked by the ubiquitin-activating enzyme inhibitor PYR-41. Smurf2 is recruited to the TGF-β1 receptor complex via Smad7, leading to the ubiquitination and degradation of the TGF-β1 receptor, thereby inhibiting the synthesis of collagen I. TRIM13 promotes the ubiquitination and degradation of CHOP, directly inhibiting collagen synthesis and indirectly inhibiting it by suppressing the TGF-β pathway. Monoubiquitination of MT1-MMP enhances its degradation of collagen I and increases cell invasion. (B) UBC9 can promote collagen expression through the TGF-β and NF-κB signaling pathways, while UBC9-shRNA plasmid and siRNA can inhibit this process. Overexpression of SENP2 reduces collagen expression by inhibiting the TGF-β and Wnt signaling pathways. Conversely, siRNA-mediated SENP2 silencing can reverse this process. (C) AMI-1 reduces PRMT1 levels, thereby decreasing histone H4R3 methylation, and inhibiting collagen expression. PRMT3 increases the levels of asymmetric dimethylarginine in the cytoplasm, leading to decreased expression of collagen I. PRMT5 can increase collagen I expression through the PRMT5/FGFR3/Akt pathway and the PRMT5/EGFR/AKT/β-catenin pathway, promoting cancer cell EMT. G9a binds to the Neuron-Restrictive Silencer Element on the COL1A1 promoter, catalyzing histone H3K9 dimethylation and reducing collagen I expression. Homocysteine (Hcy) downregulates G9a expression, reversing this process. EZH2 promotes histone H3K27 methylation, thereby enhancing collagen synthesis. Conversely, JMJD3 inhibits this process

Automatic matches of the figure's words to Homo sapiens gene names (unchecked): TRIM13, SMAD7, SMURF2, EZH2, SENP2, PRMT1, SMAD3, FGFR3, PRMT5, EGFR, PRMT3
